SOK1 (SGD:S000002413)
Organism: Saccharomyces cerevisiae S288C
Type: Gene Ontology causal activity model

Annotated activities:
- SOK1 has no recorded molecular function [no data found: GO_REF:0000015]
- SOK1 acts in cAMP/PKA signal transduction [genetic interaction: PMID 8065298]
Other statements:
- SOK1 (located in nucleus) [direct assay: PMID 8065298]